Data on one enzyme class from the literature (BRENDA) (part 3 of 6)
Reaction: (Glcbeta(1-3))n + H2O = (Glcbeta(1-3))n-1 + alpha-D-glucopyranose

Metals and ions:
- no effect by 5 mM of Mg2+, Ca2+, Na+, K+, or Li+; Cyberlindnera saturnus [Peng 2011]
- AgNO3 (activity enhanced by 15%); Fungi imperfecti [Nagasaki 1977]
- Ba2+; Arcopilus cupreus [Jiang 2017b]
- Ba2+ (activates); Cyberlindnera saturnus [Peng 2009]
- Ba2+ (activates 12% at 5 mM); Cyberlindnera saturnus [Peng 2011]
- Ca2+ (enhanced activity); Streptomyces murinus, Coccidioides immitis [Yokotsuka 1978, Kruse 1992]
- Co2+ (enhanced activity); Streptomyces murinus [Yokotsuka 1978]
- Cu2+ (10 mM, 82% residual activity); Rasamsonia emersonii [OConnell 2011]
- Li+ (activates); Cyberlindnera saturnus [Peng 2009]
- Mg2+ (enhanced activity); Streptomyces murinus [Yokotsuka 1978]
- Mn2+ (1 mM, 136% of activity); Trichoderma viride [Kulminskaya 2001]
- Mn2+ (5 mM, 80% activation); Chaetomium sp. [Sun 2006]
- Ni2+ (activates); Cyberlindnera saturnus [Peng 2009]
- Zn2+ (enhanced activity); Streptomyces murinus [Yokotsuka 1978]

Inhibitors (-):
- actvitiy is not affected by 5 mM K+, Mg2+, Ca2+, or Zn2+; Arcopilus cupreus [Jiang 2017a]
- enzyme is not affected by 5 mM K+, Mg2+, Ca2+, or Zn2+; Arcopilus cupreus [Jiang 2017b]
- inhibitory effects of pentacyclic guanidine alkaloids (monanchomycalin B, monanchocidin A, and normonanchocidin A) from the marine sponge Monanchora pulchra on exo-beta-1,3-D-glucanase ChinLam enzyme activity, compound identification by mass spectrosmetry; Dichotomopilus indicus [Dubrovskaya 2018]
- the enzyme is active under typical wine-related conditions, such as low pH (3.5-4.0), high sugar concentrations (up to 20% w/v), high ethanol concentrations (10-15% v/v), presence of sulfites (up to 2 mM) and various cations; Wickerhamomyces anomalus [Schwentke 2014]
- (NH4)2MoO4; Acremonium persicinum [Pitson 1995]
- 1,10-phenanthroline; Cyberlindnera saturnus [Peng 2009]
- 1,10-phenanthroline (40.5% inhibition at 5 mM); Cyberlindnera saturnus [Peng 2011]
- 1-deoxynojirimycin; Coccidioides immitis [Kruse 1992]
- 2-deoxy-D-glucose (slight); Schizosaccharomyces japonicus [Fleet 1975]
- 2-fluoroglucosylpyranoside (mechanism-based); Candida albicans [Cutfield 1999]
- 5-Amino-1H-tetrazole (diazotized); Basidiomycota [Jeffcoat 1987]
- acetamide; Acremonium persicinum [Pitson 1995]
- Ag+; Candida albicans, Trichoderma harzianum, Cyberlindnera saturnus [Molina 1989, Kitamoto 1987, Peng 2009]
- Ag+ (5 mM, 35% residual activity); Arcopilus cupreus [Jiang 2017a, Jiang 2017b]
- Ag+ (over 97% inhibition at 5 mM); Cyberlindnera saturnus [Peng 2011]
- AgNO3; Helix pomatia [Marshall 1975]
- Ammonium molybdate; Helix pomatia [Marshall 1975]
- BaCl2; Acremonium persicinum [Pitson 1995]
- Ca2+; Cyberlindnera saturnus [Peng 2009]
- Ca2+ (1 mM, 100% of initial activity); Wickerhamomyces anomalus [Schwentke 2014]
- Co2+; Cyberlindnera saturnus [Peng 2009]
- Co2+ (5 mM, 70% residual activity); Arcopilus cupreus [Jiang 2017a, Jiang 2017b]
- Co2+ (76.5% inhibition at 5 mM); Cyberlindnera saturnus [Peng 2011]
- CoCl2; Neurospora crassa [Hiura 1986]
- CoSO4; Fungi imperfecti [Nagasaki 1977]
- Cu2+; Achlya bisexualis, Cyberlindnera saturnus [Xin Du; Mullins 1999, Peng 2009]
- Cu2+ (1 mM, 94% of initial activity); Wickerhamomyces anomalus [Schwentke 2014]
- Cu2+ (5 mM, 63% residual activity); Arcopilus cupreus [Jiang 2017a, Jiang 2017b]
- Cu2+ (87.7% inhibition at 5 mM); Cyberlindnera saturnus [Peng 2011]
- CuCl2; Neurospora crassa, Acremonium persicinum [Hiura 1986, Pitson 1995]
- CuSO4; Helix pomatia, Streptomyces murinus, Fungi imperfecti [Marshall 1975, Yokotsuka 1978, Nagasaki 1977]
- D-erythritol; Strongylocentrotus purpuratus [Talbot 1982]
- D-glucono-delta-lactone; Atriplex littoralis, Helix pomatia, Candida albicans, Gossypium hirsutum, Strongylocentrotus purpuratus, Fungi imperfecti, Cyberlindnera jadinii, Hordeum vulgare [Boucaud 1987, Marshall 1975, Molina 1989, Bucheli 1985, Talbot 1982, Nagasaki 1977, Villa 1976, Hrmova 1996]
- D-glucono-delta-lactone (Ki: 0.9 mM); Schizosaccharomyces japonicus [Fleet 1975]
- DL-threitol; Strongylocentrotus purpuratus [Talbot 1982]
- EDTA; Cyberlindnera saturnus [Peng 2009]
- EDTA (1 mM, 81% of activity); Trichoderma viride [Kulminskaya 2001]
- EDTA (99% inhibition at 5 mM); Cyberlindnera saturnus [Peng 2011]
- EGTA; Cyberlindnera saturnus [Peng 2009]
- EGTA (94.5% inhibition at 5 mM); Cyberlindnera saturnus [Peng 2011]
- ethanol (inhibition reversible when up to 80% ethanol concentration used); Fungi imperfecti [Nagasaki 1977]
- Fe2+; Cyberlindnera saturnus [Peng 2009]
- Fe2+ (18.8% inhibition at 5 mM); Cyberlindnera saturnus [Peng 2011]
- Fe3+; Cyberlindnera saturnus [Peng 2009]
- Fe3+ (over 97% inhibition at 5 mM); Cyberlindnera saturnus [Peng 2011]
- Fe3+ (pH 6.0, 5 mM, 50% activation); Chaetomium sp. [Sun 2006]
- FeCl2; Helix pomatia [Marshall 1975]
- FeCl3; Neurospora crassa, Acremonium persicinum [Hiura 1986, Pitson 1995]
- fumonisin B1; Zea mays [Galeana-Sanchez 2017]
- glucono-delta-lactone; Rasamsonia emersonii [OConnell 2011]
- Hg2+; Schizosaccharomyces japonicus, Candida albicans, Trichoderma harzianum, Zea mays, Fungi imperfecti, Cyberlindnera jadinii, Achlya bisexualis, Coccidioides immitis, Aspergillus phoenicis, Cyberlindnera saturnus [Fleet 1975, Molina 1989, Kitamoto 1987, Huber 1981, Nagasaki 1977, Villa 1976, Xin Du; Mullins 1999, Kruse 1992, Kasahara 1992, Peng 2009]
- Hg2+ (1 mM, 86% of activity); Trichoderma viride [Kulminskaya 2001]
- Hg2+ (5 mM, 40% residual activity); Arcopilus cupreus [Jiang 2017a, Jiang 2017b]
- Hg2+ (over 97% inhibition at 5 mM); Cyberlindnera saturnus [Peng 2011]
- Hg2+ (strong); Trichoderma asperellum [Bara 2003]
- HgCl2; Helix pomatia, Neurospora crassa, Streptomyces murinus, Fungi imperfecti, Acremonium persicinum [Marshall 1975, Hiura 1986, Yokotsuka 1978, Nagasaki 1977, Pitson 1995]
- indole-3-acetic acid (slight); Schizosaccharomyces japonicus [Fleet 1975]
- iodoacetic acid; Acremonium persicinum, Cyberlindnera saturnus [Pitson 1995, Peng 2009]
- iodoacetic acid (74.4% inhibition at 5 mM); Cyberlindnera saturnus [Peng 2011]
- K+; Cyberlindnera saturnus [Peng 2009]
- K+ (1 mM, 88% of initial activity); Wickerhamomyces anomalus [Schwentke 2014]
- KCN; Helix pomatia [Marshall 1975]
- KMnO4; Acremonium persicinum [Pitson 1995]
- KMnO4 (10 mM, 60% residual activity); Rasamsonia emersonii [OConnell 2011]
- L-cysteine (10 mM, 68% residual activity); Rasamsonia emersonii [OConnell 2011]
- Laminaran (strong at high concentrations); Saccharomyces cerevisiae [Suzuki 2001]
- Li2SO4; Fungi imperfecti [Nagasaki 1977]
- LL-37 (antimicrobial peptide derived from human cathelicidin, by proteinase-3 cleavage. LL-37 significantly reduces Candida albicans adhesion to plastic, oral epidermoid OECM-1 cells, and urinary bladders of female BALB/c mice. LL-37 reduces Xog1 activity and thus interrupts cell-wall remodeling); Candida albicans [Tsai 2011]
- Mg2+; Cyberlindnera saturnus [Peng 2009]
- Mg2+ (1 mM, 100% of initial activity); Wickerhamomyces anomalus [Schwentke 2014]
- Mg2+ (5 mM, 90% residual activity); Arcopilus cupreus [Jiang 2017a]
- MgSO4; Acremonium persicinum [Pitson 1995]
- Mn2+; Cyberlindnera saturnus [Peng 2009]
- Mn2+ (1 mM, 89% of initial activity); Wickerhamomyces anomalus [Schwentke 2014]
- Mn2+ (5 mM, 43% residual activity); Arcopilus cupreus [Jiang 2017a, Jiang 2017b]
- Mn2+ (87.5% inhibition at 5 mM); Cyberlindnera saturnus [Peng 2011]
- MnCl2; Streptomyces murinus, Fungi imperfecti, Acremonium persicinum [Yokotsuka 1978, Nagasaki 1977, Pitson 1995]
- monanchocidin A (inhibits 98.6% at 0.257 mM, irreversible slow inhibition); Dichotomopilus indicus [Dubrovskaya 2018]
- monanchomycalin B (inhibits 98.5% at 0.278 mM, irreversible slow inhibition); Dichotomopilus indicus [Dubrovskaya 2018]
- N-bromosuccinimide; Helix pomatia, Fungi imperfecti, Acremonium persicinum [Marshall 1975, Nagasaki 1977, Pitson 1995]
- N-bromosuccinimide (10 mM, 0.1% residual activity); Rasamsonia emersonii [OConnell 2011]
- Na+; Cyberlindnera saturnus [Peng 2009]
- Na2HAsO4; Fungi imperfecti [Nagasaki 1977]
- Ni2+ (83.5% inhibition at 5 mM); Cyberlindnera saturnus [Peng 2011]
- NiCl2; Streptomyces murinus [Yokotsuka 1978]
- Nojirimycin; Gossypium hirsutum [Bucheli 1985]
- normonanchocidin A (inhibits 99.3% at 0.287 mM, irreversible slow inhibition); Dichotomopilus indicus [Dubrovskaya 2018]
- p-chloromercuribenzoate; Fungi imperfecti [Nagasaki 1977]
- p-hydroxymercuribenzoate; Acremonium persicinum [Pitson 1995]
- Pb2+; Porodisculus pendulus [Iwamuro 1985]
- periodate-oxidized and borohydride reduced laminarin (substrate inhibition); Abracris flavolineata [Genta 2007]
- Phenyl mercuric nitrate; Helix pomatia [Marshall 1975]
- phenylglyoxal hydrate (10 mM, 86% residual activity); Rasamsonia emersonii [OConnell 2011]
- PMSF; Cyberlindnera saturnus [Peng 2009]
- PMSF (24% inhibition at 5 mM); Cyberlindnera saturnus [Peng 2011]
- potassium metabisulfite (1 mM, 90% of initial activity); Wickerhamomyces anomalus [Schwentke 2014]
- SDS (34% inhibition at 5 mM); Cyberlindnera saturnus [Peng 2011]
- SnCl2; Acremonium persicinum [Pitson 1995]
- Tetranitromethane; Basidiomycota [Jeffcoat 1987]
- Zn2+; Schizosaccharomyces japonicus, Coccidioides immitis, Cyberlindnera saturnus [Fleet 1975, Kruse 1992, Peng 2009]
- Zn2+ (1 mM, 100% of initial activity); Wickerhamomyces anomalus [Schwentke 2014]
- Zn2+ (1 mM, 83% of activity); Trichoderma viride [Kulminskaya 2001]
- Zn2+ (76% inhibition at 5 mM); Cyberlindnera saturnus [Peng 2011]
- ZnSO4; Streptomyces murinus, Fungi imperfecti, Acremonium persicinum [Yokotsuka 1978, Nagasaki 1977, Pitson 1995]

Ki:
- inhibition kinetics, upon inhibition by monanchomycalin A and monanchocidin A, a positive cooperability is observed; Dichotomopilus indicus [Dubrovskaya 2018]
- 0.0135 mM for normonanchocidin A (pH 5.2, 37°C); Dichotomopilus indicus [Dubrovskaya 2018]
- 0.0894 mM for monanchocidin A (pH 5.2, 37°C); Dichotomopilus indicus [Dubrovskaya 2018]
- 0.2164 mM for monanchomycalin B (pH 5.2, 37°C); Dichotomopilus indicus [Dubrovskaya 2018]
- 0.9 mM for D-glucono-delta-lactone; Schizosaccharomyces japonicus [Fleet 1975]
- 1.25 mM for glucono-delta-lactone (pH 5.0, 50°C); Rasamsonia emersonii [OConnell 2011]

KM:
- Michaelis-Menten kinetics; Dichotomopilus indicus [Dubrovskaya 2018]
- Michaelis-Menten kinetics, overview; Rhizoctonia solani [Vijayendra 2009]
- apparent Km-value for laminarin is 3.5 mg/ml; Komagataella pastoris [Xu 2006]
- kinetics, overview; Aplysia kurodai [Kumagai 2010]
- laminaran 0.080 mg/ml, laminaribiose 4.06 mg/ml , laminarihexaose 0.086 mg/ml, laminaripentaose 0.107 mg/ml, laminaritetraose 0.125 mg/ml, laminaritriose 0.172 mg/ml; Porodisculus pendulus [Iwamuro 1985]
- laminarin 0.008% (w/v); Euglena gracilis [Barras 1969a]
- laminarin 0.09 g/l; Atriplex littoralis [Boucaud 1987]
- laminarin 0.28 mg/ml; Trichoderma reesei [Bamforth 1980]
- laminarin 0.67 mg/ml, neutral glucan from Achlya 1.11 mg/ml, phosphoglucan 2.1 mg/ml; Achlya bisexualis [Xin Du; Mullins 1999]
- laminarin 1.22 mg/ml; Helix pomatia [Marshall 1975]
- laminarin 1.7 mg/ml; Candida albicans [Molina 1989]
- laminarin 2.5 mg/ml; Aspergillus phoenicis [Kasahara 1992]
- laminarin 3.8 mg/ml, mutant E230Q 2.6 mM, mutnat E330Q 2.9 mM, mutant Q330E 2.9 mM; Candida albicans [Mackenzie 1997]
- laminarin 6.25 mg/ml; Schizosaccharomyces japonicus [Fleet 1975]
- laminarin sigmoidal kinetics, Hill coefficient 1.6, half-maximum velocity at 58 µg/ml; Strongylocentrotus purpuratus [Talbot 1982]
- lichenin 2.22 mg/ml; Helix pomatia [Marshall 1975]
- pustulan 166 mg/ml; Schizosaccharomyces japonicus [Fleet 1975]
- yeast cell wall 1,3-beta-glucan 2.5 mg/ml; Cyberlindnera jadinii [Villa 1976]
- 0.0018 mM for Laminarin (enzyme I, based on molecular mass for laminarin of 5300); Acremonium persicinum [Pitson 1995]
- 0.0041 mM for Laminarin (enzyme IIII, based on molecular mass for laminarin of 5300); Acremonium persicinum [Pitson 1995]
- 0.0043 mM for Laminarin (enzyme II, based on molecular mass for laminarin of 5300); Acremonium persicinum [Pitson 1995]
- 0.0119 mM for Laminaripentaose (30°C, pH 4.5, hydrolysis); Phanerodontia chrysosporium [Kawai 2004]
- 0.06 mM for laminaritetraose; Trichoderma harzianum [Kitamoto 1987]
- 0.066 mM for Laminarin; Fungi imperfecti [Nagasaki 1977]
- 0.095 mM for cellobiose; Hordeum vulgare [Kotake 1997]
- 0.111 mM for Laminaripentaose; Euglena gracilis [Barras 1969a]
- 0.17 mM for 4-nitrophenyl beta-D-glucopyranoside (pH 5.0, 50°C); Rhizomucor miehei [Guo 2015]
- 0.18 mM for Laminarin (molecular weight of 4000 assumed); Cyberlindnera jadinii [Villa 1976]
- 0.205 mM for laminaritetraose (30°C, pH 4.5, hydrolysis); Phanerodontia chrysosporium [Kawai 2004]
- 0.223 mM for laminaritriose (30°C, pH 4.5, hydrolysis); Phanerodontia chrysosporium [Kawai 2004]
- 0.23 mM for Laminarin (or 1.7 mg/ml); Kluyveromyces aestuarii [Lachance 1977]
- 0.255 mM for laminaribiose; Hordeum vulgare [Kotake 1997]
- 0.28 mM for Laminaripentaose (or 2.08 mg/ml); Trichoderma harzianum [Kitamoto 1987]
- 0.31 mM for Laminaripentaose; Abracris flavolineata [Genta 2007]
- 0.36 mM for Laminarihexaose; Trichoderma harzianum [Kitamoto 1987]
- 0.37 mM for pustulan (or 4.5 mg/ml); Kluyveromyces aestuarii [Lachance 1977]
- 0.41 mM for p-nitrophenyl-beta-D-glucopyranoside; Coccidioides immitis [Kruse 1992]
- 0.44 mM for laminaritetraose; Abracris flavolineata [Genta 2007]
- 0.48 mM for Laminarin (at pH 5.0 and 60°C); Coprinopsis cinerea [Zhou 2015b]
- 0.83 mM for Laminarihexaose; Fungi imperfecti [Nagasaki 1977]
- 0.85 mM for Laminarin (molecular weight postulated to be 2448); Trichoderma harzianum [Kitamoto 1987]
- 0.92 mM for cellotetraose (pH 5.0, 50°C); Rhizomucor miehei [Guo 2015]
- 1.03 mM for Laminaran; Coccidioides immitis [Kruse 1992]
- 1.08 mM for laminaribiose (30°C, pH 4.5, hydrolysis); Phanerodontia chrysosporium [Kawai 2004]
- 1.26 mM for laminaribiose (pH 5.0, 50°C); Rhizomucor miehei [Guo 2015]
- 1.4 mM for 4-nitrophenyl beta-D-glucoside; Hordeum vulgare [Hrmova 1996]
- 1.49 mM for laminaritriose; Trichoderma harzianum [Kitamoto 1987]
- 1.5 mM for 4-nitrophenyl-alpha-L-arabinofuranoside (pH 6.0, 40°C); Cellulomonas fimi [Yang 2015]
- 1.5-2 mM for cellotriose (pH 5.0, 50°C); Rhizomucor miehei [Guo 2015]
- 1.9 mM for beta-D-glucose-1,3-beta-D-glucose-1,3-beta-D-glucose-1,3-beta-D-glucoside (pH 4.5, 37°C); Trichoderma viride [Kulminskaya 2001]
- 1.9 mM for methylumbelliferyl-beta-glucoside (mutant Q330E); Candida albicans [Mackenzie 1997]
- 11.1 mM for gentiobiose (pH 5.5, 30°C); Saccharomyces cerevisiae [Suzuki 2001]
- 13 mM for Laminaran (pH 5.5, 30°C); Saccharomyces cerevisiae [Suzuki 2001]
- 16.5 mM for beta-D-glucose-1,3-beta-D-glucoside (pH 4.5, 37°C); Trichoderma viride [Kulminskaya 2001]
- 18.6 mM for laminaritetraose; Fungi imperfecti [Nagasaki 1977]
- 2 mM for beta-D-glucose-1,3-beta-D-glucose-1,3-beta-D-glucose-1,3-beta-D-glucose-1,3-beta-D-glucoside (pH 4.5, 37°C); Trichoderma viride [Kulminskaya 2001]
- 2 mM for methylumbelliferyl-beta-glucoside; Candida albicans [Mackenzie 1997]
- 2.1 mM for beta-D-glucose-beta-D-glucose-1,3-beta-D-glucose-1,3-beta-D-glucose-beta-D-glucose-1,3-beta-D-glucoside (pH 4.5, 37°C); Trichoderma viride [Kulminskaya 2001]
- 2.29 mM for laminaritriose (pH 5.0, 50°C); Rhizomucor miehei [Guo 2015]
- 2.3 mM for Laminaripentaose; Fungi imperfecti [Nagasaki 1977]
- 2.32 mM for Laminaran (pH 5.0, 50°C); Rhizomucor miehei [Guo 2015]
- 2.82 mM for p-nitrophenyl-beta-D-glucoside (pH 5.5, 30°C); Saccharomyces cerevisiae [Suzuki 2001]
- 20.9 mM for laminaritetraose (30°C, pH 4.5, trynsglycosylation); Phanerodontia chrysosporium [Kawai 2004]
- 24.8 mM for pustulan (pH 5.5, 30°C); Saccharomyces cerevisiae [Suzuki 2001]
- 28.3 mM for laminaritriose (30°C, pH 4.5, transglycosylation); Phanerodontia chrysosporium [Kawai 2004]
- 3.27 mM for laminaritetraose (at pH 5.0 and 60°C); Coprinopsis cinerea [Zhou 2015b]
- 3.7 mM for cellobiose (pH 5.0, 50°C); Rhizomucor miehei [Guo 2015]
- 32 mM for Laminaripentaose (30°C, pH 4.5, transglycosylation); Phanerodontia chrysosporium [Kawai 2004]
- 34.1 mM for laminaribiose (30°C, pH 4.5, transglycosylation); Phanerodontia chrysosporium [Kawai 2004]
- 4.07 mM for p-nitrophenyl-beta-D-glucopyranoside (under glycosylated form); Saccharomyces cerevisiae [Sanchez 1982a]
- 4.15 mM for gentobiose (pH 5.0, 50°C); Rhizomucor miehei [Guo 2015]
- 5 mM for beta-D-glucose-1,3-beta-D-glucose-1,3-beta-D-glucoside (pH 4.5, 37°C); Trichoderma viride [Kulminskaya 2001]
- 5 mM for p-nitrophenyl-beta-D-glucoside; Kluyveromyces aestuarii [Lachance 1977]
- 6.6 mM for 4-nitrophenyl beta-D-glucopyranoside; Cyberlindnera jadinii [Villa 1976]
- 9.8 mM for laminaribiose (pH 5.5, 30°C); Saccharomyces cerevisiae [Suzuki 2001]
- for Laminaran (KM-value is 1.66 mg/ml); Rasamsonia emersonii [OConnell 2011]
- for Laminarin (KM value of wild-type is 4.8 mg/ml, pH 5.6, 37°C); Candida albicans [Patrick 2010]
- for Laminarin (Km value 2.84 mg/ml, pH 5.0, 45°C); Arcopilus cupreus [Jiang 2017a, Jiang 2017b]

kcat:
- 0.033 s-1 for Laminaran (pH 5.0, 50°C); Rhizomucor miehei [Guo 2015]
- 0.043 s-1 for cellobiose (pH 5.0, 50°C); Rhizomucor miehei [Guo 2015]
- 0.05 s-1 for Laminarin (pH 6.0, 30°C); Aplysia kurodai [Kumagai 2010]
- 0.056 s-1 for gentobiose (pH 5.0, 50°C); Rhizomucor miehei [Guo 2015]
- 0.059 s-1 for cellotetraose (pH 5.0, 50°C); Rhizomucor miehei [Guo 2015]
- 0.067 s-1 for cellotriose (pH 5.0, 50°C); Rhizomucor miehei [Guo 2015]
- 0.071 s-1 for 4-nitrophenyl beta-D-glucopyranoside (pH 5.0, 50°C); Rhizomucor miehei [Guo 2015]
- 0.077 s-1 for laminaritriose (pH 5.0, 50°C); Rhizomucor miehei [Guo 2015]
- 0.078 s-1 for laminaribiose (pH 5.0, 50°C); Rhizomucor miehei [Guo 2015]
- 1.53 s-1 for Laminaripentaose; Abracris flavolineata [Genta 2007]
- 123.6 s-1 for 4-nitrophenyl-alpha-L-arabinofuranoside (pH 6.0, 40°C); Cellulomonas fimi [Yang 2015]
- 157 s-1 for Laminarin (wild-type, pH 5.6, 37°C); Candida albicans [Patrick 2010]
- 2.3 s-1 for laminaritetraose; Abracris flavolineata [Genta 2007]
- 25 s-1 for Laminarin (mutant F229A, pH 5.6, 37°C); Candida albicans [Patrick 2010]
- 29550 s-1 for Laminaran (pH 5.0, 50°C); Rasamsonia emersonii [OConnell 2011]
- 33.3 s-1 for laminaribiose (30°C, pH 4.5, transglycosylation); Phanerodontia chrysosporium [Kawai 2004]
- 33.7 s-1 for Laminaripentaose (30°C, pH 4.5, hydrolysis); Phanerodontia chrysosporium [Kawai 2004]
- 39 s-1 for laminaritetraose (30°C, pH 4.5, hydrolysis); Phanerodontia chrysosporium [Kawai 2004]
- 4.79 s-1 for laminaritetraose (pH 6.0, 30°C); Aplysia kurodai [Kumagai 2010]
- 41.8 s-1 for laminaritriose (30°C, pH 4.5, hydrolysis); Phanerodontia chrysosporium [Kawai 2004]
- 45.6 s-1 for laminaribiose (30°C, pH 4.5, hydrolysis); Phanerodontia chrysosporium [Kawai 2004]
- 7.7 s-1 for Laminarin (mutant F144A, pH 5.6, 37°C); Candida albicans [Patrick 2010]
- 8 s-1 for Laminarin (mutant F144A/F258Y, pH 5.6, 37°C); Candida albicans [Patrick 2010]
- 88.3 s-1 for Laminarin (mutant F258W, pH 5.6, 37°C); Candida albicans [Patrick 2010]
- 9 s-1 for Laminarin (mutant F258I, pH 5.6, 37°C); Candida albicans [Patrick 2010]

kcat/KM:
- 0.012 mM-1 s-1 for cellobiose (pH 5.0, 50°C); Rhizomucor miehei [Guo 2015]
- 0.013 mM-1 s-1 for gentobiose (pH 5.0, 50°C); Rhizomucor miehei [Guo 2015]
- 0.014 mM-1 s-1 for Laminaran (pH 5.0, 50°C); Rhizomucor miehei [Guo 2015]
- 0.033 mM-1 s-1 for laminaritriose (pH 5.0, 50°C); Rhizomucor miehei [Guo 2015]
- 0.044 mM-1 s-1 for cellotriose (pH 5.0, 50°C); Rhizomucor miehei [Guo 2015]
- 0.062 mM-1 s-1 for laminaribiose (pH 5.0, 50°C); Rhizomucor miehei [Guo 2015]
- 0.063 mM-1 s-1 for cellotetraose (pH 5.0, 50°C); Rhizomucor miehei [Guo 2015]
- 0.42 mM-1 s-1 for 4-nitrophenyl beta-D-glucopyranoside (pH 5.0, 50°C); Rhizomucor miehei [Guo 2015]
- for Laminarin (kcat/KM value of wild-type is 32.7 mg per ml and sec, pH 5.6, 37°C); Candida albicans [Patrick 2010]

Specific activity:
- 44 U/mg. One unit of beta-1,3-glucanase activity is defined as the amount of the enzyme that releases reducing saccharides equivalent to 0.001 mg glucose per minute; Periconia byssoides [Lin 2007]
- 0.004 µmol/min/mg (growth on chitin); Trichoderma asperellum [Marcello 2008]
- 0.005 µmol/min/mg (growth on cellulose); Trichoderma asperellum [Marcello 2008]
- 0.006 µmol/min/mg (growth on chitosan); Trichoderma asperellum [Marcello 2008]
- 0.008 µmol/min/mg (growth on glucose); Trichoderma asperellum [Marcello 2008]
- 0.02 µmol/min/mg (extracellular enzyme, substrate starch); Trichoderma asperellum [Marcello 2008]
- 0.02 µmol/min/mg (growth on starch); Trichoderma asperellum [Marcello 2008]
- 0.265 µmol/min/mg (purified native enzyme); Rhizoctonia solani [Vijayendra 2009]
- 0.696 µmol/min/mg; Hordeum vulgare [Kotake 1997]
- 0.7 µmol/min/mg (isoenzyme I); Saccharomyces cerevisiae [Ramirez 1989]
- 0.845 µmol/min/mg; Neurospora crassa [Hiura 1986]
- 1.89 µmol/min/mg; Abracris flavolineata [Genta 2007]
- 11.7 µmol/min/mg (purified mature enzyme); Penicillium sp. KH10 [Ooi 2009]
- 12.62 µmol/min/mg; Candida albicans [Molina 1989]
- 12.8 µmol/min/mg (isoenzyme II); Hordeum vulgare [Hrmova 1996]
- 13.2 µmol/min/mg; Saccharomyces cerevisiae [Sanchez 1982a]
- 13.77 µmol/min/mg (substrate: 4-nitrophenyl-beta-D-glucopyranoside); Komagataella pastoris [Xu 2006]
- 1424 µmol/min/mg (substrate laminaritetraose, pH 6.0, 37°C); Coprinopsis cinerea [Zhou 2015a]
- 1640 µmol/min/mg (substrate laminarihexaose, pH 6.0, 37°C); Coprinopsis cinerea [Zhou 2015a]
- 1683 µmol/min/mg (substrate laminaripentaose, pH 6.0, 37°C); Coprinopsis cinerea [Zhou 2015a]
- 169.4 µmol/min/mg; Fungi imperfecti [Nagasaki 1977]
- 180 µmol/min/mg; Schizosaccharomyces japonicus [Fleet 1975]
- 19.1 µmol/min/mg (substrate laminaran, pH 5.0, 50°C); Rhizomucor miehei [Guo 2015]
- 19.4 µmol/min/mg (substrate 4-nitrophenyl-alpha-L-arabinofuranoside, pH 6.0, 40°C); Cellulomonas fimi [Yang 2015]
- 1966 µmol/min/mg (purified native enzyme); Cyberlindnera saturnus [Peng 2009]
- 2.5 µmol/min/mg (isoenzyme II); Saccharomyces cerevisiae [Ramirez 1989]
- 20.7 µmol/min/mg; Cyberlindnera jadinii [Villa 1976]
- 215 µmol/min/mg; Candida albicans [Chambers 1993b]
- 24.2 µmol/min/mg; Helix pomatia [Marshall 1975]
- 249 µmol/min/mg (crude recombinant enzyme from overexpressing Yarrowia lipolytica strain Po1h); Cyberlindnera saturnus [Peng 2011]
- 250 µmol/min/mg; Kluyveromyces aestuarii [Lachance 1977]
- 261 µmol/min/mg (enzyme I); Acremonium persicinum [Pitson 1995]
- 27.7 µmol/min/mg; Porodisculus pendulus [Iwamuro 1985]
- 2848 µmol/min/mg (substrate laminarihexaose, pH 6.0, 37°C); Coprinopsis cinerea [Zhou 2015a]
- 292 µmol/min/mg (enzyme II); Acremonium persicinum [Pitson 1995]
- 3-8 µmol/min/mg (purified enzyme); Aplysia kurodai [Kumagai 2010]
- 3102 µmol/min/mg (substrate laminaripentaose, pH 6.0, 37°C); Coprinopsis cinerea [Zhou 2015a]
- 3241 µmol/min/mg (substrate laminaritetraose, pH 6.0, 37°C); Coprinopsis cinerea [Zhou 2015a]
- 335 µmol/min/mg (enzyme III); Acremonium persicinum [Pitson 1995]
- 3813 µmol/min/mg (substrate laminaritriose, pH 6.0, 37°C); Coprinopsis cinerea [Zhou 2015a]
- 4.7 µmol/min/mg (isoenzyme I); Hordeum vulgare [Hrmova 1996]
- 400 µmol/min/mg; Basidiomycota [Nanjo 1984]
- 4481 µmol/min/mg (substrate laminaritriose, pH 6.0, 37°C); Coprinopsis cinerea [Zhou 2015a]
- 45.4 µmol/min/mg; Thermochaetoides thermophila [Li 2007]
- 5.8 µmol/min/mg; Trichoderma harzianum [Lorito 1994]
- 511 µmol/min/mg (purified recombinant enzyme); Cyberlindnera saturnus [Peng 2011]
- 52.1 µmol/min/mg; Coccidioides immitis [Kruse 1992]
- 592 µmol/min/mg (pH 5.0, 50°C); Rasamsonia emersonii [OConnell 2011]
- 593 µmol/min/mg; Trichoderma harzianum [Kitamoto 1987]
- 6.7 µmol/min/mg; Streptomyces murinus [Yokotsuka 1978]
- 612 µmol/min/mg; Trichoderma reesei [Bamforth 1980]
- 62 µmol/min/mg (crude enzyme from wild-type strain WC91-2); Cyberlindnera saturnus [Peng 2011]
- 63 µmol/min/mg (pH 4.5, 37°C); Trichoderma viride [Kulminskaya 2001]
- 65 µmol/min/mg; Candida albicans [Chambers 1993a]
- 7.75 µmol/min/mg (pH 5.0, 40°C); Trichoderma asperellum [Bara 2003]
- 7840 µmol/min/mg; Achlya bisexualis [Xin Du; Mullins 1999]
- 818 µmol/min/mg (substrate laminaritriose, pH 6.0, 37°C); Coprinopsis cinerea [Zhou 2015a]

Enzyme: EC 3.2.1.58: glucan 1,3-beta-glucosidase.

References:
[Boucaud 1987] Boucaud, J.; Bigot, J.; Devaux, J. Partial purification and characterization of exo- and endo-1,3-beta-D glucanases from Atriplex leaf tissues, their involvement in cell extension growth and the effects of salinity (1987), J. Plant Physiol., 128, 337-349.
[Barras 1969a] Barras, D.R.; Stone, B.A. II. Purification and properties of the beta-1,3-glucan exo-hydrolase (1969), Biochim. Biophys. Acta, 191, 342-353.
[Marshall 1975] Marshall, J.J.; Grand, R.J.A. Comparative studies on beta-glucan hydrolases. Isolation and characterization of an exo(1 yields 3)-beta-glucanase from the snail, Helix pomatia (1975), Arch. Biochem. Biophys., 167, 165-175.
[Fleet 1975] Fleet, G.H.; Phaff, H.J. Glucanases in Schizosaccharomyces. Isolation and properties of an exo-beta-glucanase from the cell extracts and culture fluid of Schizosaccharomyces japonicus var. Versatilis (1975), Biochim. Biophys. Acta, 401, 318-332.
[Ramirez 1989] Ramirez, M.; Hernandez, L.M.; Larriba, G. A similar protein portion for two exoglucanases secreted by Saccharomyces cerevisiae (1989), Arch. Microbiol., 151, 391-389.
[Molina 1989] Molina, M.; Cenamor, R.; Sanchez, M.; Nobela, C. Purification and some properties of Candida albicans exo-1,3-beta-glucanase (1989), J. Gen. Microbiol., 135, 309-314.
[Kitamoto 1987] Kitamoto, Y.; Kono, R.; Shimotori, A.; Mori, N.; Ichikawa, Y. Purification and some properties of an exo-beta-1,3-glucanase from Trichoderma harzianum (1987), Agric. Biol. Chem., 51, 3385-3386.
[Jeffcoat 1987] Jeffcoat, R.; Kirkwood, S. Implication of histidine at the active site of exo-beta-(1-3)-D-glucanase from Basidiomycete sp. QM 806 (1987), J. Biol. Chem., 262, 1088-1091.
[Hiura 1986] Hiura, N.; Kobayashi, M.; Nakajima, T.; Matsuda, K. Purification and some properties of two wall-associated (beta1,3)glucanases from Neurospora crassa cells (1986), Agric. Biol. Chem., 50, 2461-2467.
[Bucheli 1985] Bucheli, P.; Durr, M.; Buchala, A.J.; Meier, H. beta-Glucanases in developing cotton (Gossypium hirsutum L.) fibres (1985), Planta, 166, 530-536.
[Iwamuro 1985] Iwamuro, Y.; Aoki, M.; Mikami, Y. Purification and some properties of an exo-beta-1,3-glucanase from Porodisculus pendulus (1985), J. Ferment. Technol., 63, 405-409.
[Nanjo 1984] Nanjo, F.; Usui, T.; Suzuki, T. Mode of action of an exo-beta-(1,3)-D-glucanase on the laminaran from Eisenia bicyclis (1984), Agric. Biol. Chem., 48, 1523-1532.
[Sanchez 1982a] Sanchez, A.; Villanueva, J.R.; Villa, T.G. Effect of tunicamycin on exo-1,3-beta-D-glucanase synthesis and secretion by cells and protoplasts of Saccharomyces cerevisiae (1982), J. Gen. Microbiol., 128, 3051-3060.
[Talbot 1982] Talbot, C.F.; Vacquier, V.D. The purification and characterization of an exo-beta (1,3)-glucanohydrolase from sea urchin eggs (1982), J. Biol. Chem., 257, 742-746.
[Huber 1981] Huber, D.J.; Nevins, D.J. Partial purification of endo- and exo-beta-D-glucanase enzymes from Zea mays L. seedlings and their involvement in cell-wall autohydrolysis (1981), Planta, 151, 206-214.
[Bamforth 1980] Bamforth, C.W. The adaptability, purification and properties of exo-beta 1,3-glucanase from the fungus Trichoderma reesei (1980), Biochem. J., 191, 863-866.
[Yokotsuka 1978] Yokotsuka, K.; Kakehashi, Y.; Oyama, S.; Kato, A.; Akatsuka, S.; Yoshitake, S.; Kushida, T. Production and properties of lytic enzyme and exo-beta-1,3-glucanase from Streptomyces murinus (1978), J. Ferment. Technol., 56, 599-605.
[Lachance 1977] Lachance, M.A.; Villa, T.G.; Phaff, H.J. Purification and partial characterization of an exo-beta-glucanase from the yeast Kluyveromyces aestaurii (1977), Can. J. Biochem., 55, 1001-1006.
[Nagasaki 1977] Nagasaki, S.; Saito, K.; Yamamoto, S. Purification and characterization of an exo beta-1,3-glucanase from a Fungi imperfecti (1977), Agric. Biol. Chem., 41, 493-502.
[Villa 1976] Villa, T.G.; Notario, V.; Benitez, T.; Villanueva, J.R. Purification of an exo-1,3-beta-glucanase from Candida utilis (1976), Can. J. Biochem., 54, 927-934.
[Xin Du; Mullins 1999] Xin Du; Mullins, J.T. Glucan 1,3-beta-glucosidase activities of Achlya bisexualis: synthesis and properties (1999), Mycologia, 91, 353-358.
[Kruse 1992] Kruse, D.; Cole, G.T. A seroreactive 120-kilodalton beta-1,3-glucanase of Coccidioides immitis which may participate in spherule morphogenesis (1992), Infect. Immun., 60, 4350-4363.
[Lorito 1994] Lorito, M.; hayes, C.K.; Di Pietro, A.; Woo, S.L.; Harman, G.E. Purification, characterization, and synergistic activity of a glucan 1,3-beta-glucosidase and an N-acetyl-beta-glucosaminidase from Trichoderma harzianum. (1994), Phytopathology, 84, 398-405.
[Chambers 1993a] Chambers, R.S.; Broughton, M.J.; Cannon, R.D.; Carne, A.; Emerson, G.W.; Sullivan, P.A. An exo-beta-(1,3)-glucanase of Candida albicans: purification of the enzyme and molecular cloning of the gene (1993), J. Gen. Microbiol., 139, 325-334.
[Chambers 1993b] Chambers, R.S.; Waldern, A.R.; Brooke, G.S.; Cutfield, J.F.; Sullivan, P.A. Identification of a putative active site residue in the exo-beta-(1,3)-glucanase of Candida albicans (1993), FEBS Lett., 327, 366-369.
[Cutfield 1999] Cutfield, S.M.; Davies, G.J.; Murshudov, G.; Anderson, B.F.; Moody, P.C.E.; Sullivan, P.A.; Cutfield, J.F. The structure of the exo-beta-(1,3)-glucanase from Candida albicans in native and bound forms: Relationship between a pocte an groove in family 5 glycosyl hydrolases (1999), J. Mol. Biol., 294, 771-783.
[Pitson 1995] Pitson, S.M.; Seviour, R.J.; McDougall, B.M.; Woodward, J.R.; Stone, B.A. Purification and characterization of three extracellular (1,3)-beta-D-glucan glucohydrolases from the filamentous fungus Acremonium persicinum (1995), Biochem. J., 308, 733-741.
[Kasahara 1992] Kasahara, S.; Nakajima, T.; Miyamoto, C.; Wada, K.; Furuichi, Y.; Ichishima, E. Characterization and mode of action of exo-1,3-beta-D-glucanase from Aspergillus saitoi (1992), J. Ferment. Bioeng., 74, 238-240.
[Hrmova 1996] Hrmova, M.; Harvey, A.J.; Wang, J.; Shirley, N.J.; Jones, G.P.; Stone, B.A.; Hoj, P.B.; Fincher, G.B. Barley beta-D-glucan exohydrolases with beta-D-glucosidase activity (1996), J. Biol. Chem., 271, 5277-5286.
[Mackenzie 1997] Mackenzie, L.F.; Brooke, G.S.; Cutfield, J.F.; Sullivan, P.A.; Withers, S.G. Identification of Glu-330 as the catalytic nucleophile of Candida albicans exo-beta-(1,3)-glucanase (1997), J. Biol. Chem., 272, 3161-3167.
[Kotake 1997] Kotake, T.; Nakagawa, N.; Takeda, K.; Sakurai, N. Purification an characterization of wall-bound exo-1,3-beta-D-glucanase from barley (Hordeum vulgare L.) seedlings (1997), Plant Cell Physiol., 38, 194-200.
[Suzuki 2001] Suzuki, K.; Yabe, T.; Maruyama, Y.; Abe, K.; Nakajima, T. Characterization of recombinant yeast exo-beta-1,3-glucanase (Exg 1p) expressed in Escherichia coli cells (2001), Biosci. Biotechnol. Biochem., 65, 1310-1314.
[Kulminskaya 2001] Kulminskaya, A.A.; Thomsen, K.K.; Shabalin, K.A.; Sidorenko, I.A.; Eneyskaya, E.V.; Savel'ev, A.N.; Neustroev, K.N. Isolation, enzymatic properties, and mode of action of an exo-1,3-beta-glucanase from Trichoderma viride (2001), Eur. J. Biochem., 268, 6123-6131.
[Bara 2003] Bara, M.T.; Lima, A.L.; Ulhoa, C.J. Purification and characterization of an exo-beta-1,3-glucanase produced by Trichoderma asperellum (2003), FEMS Microbiol. Lett., 219, 81-85.
[Sun 2006] Sun, H.; Yang, J.; Lin, C.; Huang, X.; Xing, R.; Zhang, K.Q. Purification and properties of a beta-1,3-glucanase from Chaetomium sp. that is involved in mycoparasitism (2006), Biotechnol. Lett., 28, 131-135.
[Kawai 2004] Kawai, R.; Igarashi, K.; Kitaoka, M.; Ishii, T.; Samejima, M. Kinetics of substrate transglycosylation by glycoside hydrolase family 3 glucan (1-->3)-beta-glucosidase from the white-rot fungus Phanerochaete chrysosporium (2004), Carbohydr. Res., 339, 2851-2857.
[Genta 2007] Genta, F.A.; Dumont, A.F.; Marana, S.R.; Terra, W.R.; Ferreira, C. The interplay of processivity, substrate inhibition and a secondary substrate binding site of an insect exo-beta-1,3-glucanase (2007), Biochim. Biophys. Acta, 1774, 1079-1091.
[Lin 2007] Lin, C.; Yang, J.; Sun, H.; Huang, X.; Wang, R.; Zhang, K.Q. Purification and characterization of a beta-1,3-glucanase from the novel mycoparasite Periconia byssoides (2007), Biotechnol. Lett., 29, 617-622.
[Xu 2006] Xu, Z.; Shih, M.C.; Poulton, J.E. An extracellular Xu, Z.; Shih, M.C.; Poulton, J.E.: An extracellular exo-beta-(1,3)-glucanase from Pichia pastoris: purification, characterization, molecular cloning, and functional expression (2006), Protein Expr. Purif., 47, 118-127.
[Li 2007] Li, H.; Chen, J.; Li, A.; Li, D. Purification and partial characterization of beta-1,3-glucanase from Chaetomium thermophilum (2007), World J. Microbiol. Biotechnol., 23, 1297-1303.
[Vijayendra 2009] Vijayendra, S.V.; Kashiwagi, Y. Characterization of a new acid stable exo-beta-1,3-glucanase of Rhizoctonia solani and its action on microbial polysaccharides (2009), Int. J. Biol. Macromol., 44, 92-97.
[Marcello 2008] Marcello, C.M.; Steindorff, A.S.; da Silva, S.P.; Silva, R.D.; Mendes Bataus, L.A.; Ulhoa, C.J. Expression analysis of the exo-beta-1,3-glucanase from the mycoparasitic fungus Trichoderma asperellum (2008), Microbiol. Res., 165, 75-81.
[Peng 2009] Peng, Y.; Chi, Z.M.; Wang, X.H.; Li, J. Purification and molecular characterization of exo-beta-1,3-glucanases from the marine yeast Williopsis saturnus WC91-2 (2009), Appl. Microbiol. Biotechnol., 85, 85-94.
[Kumagai 2010] Kumagai, Y.; Ojima, T. Isolation and characterization of two types of beta-1,3-glucanases from the common sea hare Aplysia kurodai (2010), Comp. Biochem. Physiol. B, 155, 138-144.
[Peng 2011] Peng, Y.; Liu, G.L.; Yu, X.J.; Wang, X.H.; Jing, L.; Chi, Z.M. Cloning of exo-beta-1,3-glucanase gene from a marine yeast Williopsis saturnus and its overexpression in Yarrowia lipolytica (2011), Mar. Biotechnol., 13, 193-204.
[Ooi 2009] Ooi, T.; Sato, H.; Matsumoto, K.; Taguchi, S. A unique post-translational processing of an exo-beta-1,3-glucanase of Penicillium sp. KH10 expressed in Aspergillus oryzae (2009), Protein Expr. Purif., 67, 126-131.
[OConnell 2011] OConnell, E.; Piggott, C.; Tuohy, M. Purification of exo-1,3-beta-glucanase, a new extracellular glucanolytic enzyme from Talaromyces emersonii (2011), Appl. Microbiol. Biotechnol., 89, 685-696.
[Patrick 2010] Patrick, W.M.; Nakatani, Y.; Cutfield, S.M.; Sharpe, M.L.; Ramsay, R.J.; Cutfield, J.F. Carbohydrate binding sites in Candida albicans exo-beta-1,3-glucanase and the role of the Phe-Phe clamp at the active site entrance (2010), FEBS J., 277, 4549-4561.
[Tsai 2011] Tsai, P.W.; Yang, C.Y.; Chang, H.T.; Lan, C.Y. Characterizing the role of cell-wall beta-1,3-exoglucanase Xog1p in Candida albicans adhesion by the human antimicrobial peptide LL-37 (2011), PLoS ONE, 6, e21394.
[Jiang 2017a] Jiang, C.; Song, J.; Cong, H.; Zhang, J.; Yang, Q. Expression and characterization of a novel antifungal exo-beta-1,3-glucanase from Chaetomium cupreum (2017), Appl. Biochem. Biotechnol., 182, 261-275.
[Guo 2015] Guo, Y.; Yan, Q.; Yang, Y.; Yang, S.; Liu, Y.; Jiang, Z. Expression and characterization of a novel beta-glucosidase, with transglycosylation and exo-beta-1,3-glucanase activities, from Rhizomucor miehei (2015), Food Chem., 175, 431-438.
[Yang 2015] Yang, Y.; Zhang, L.; Guo, M.; Sun, J.; Matsukawa, S.; Xie, J.; Wei, D. Novel alpha-L-arabinofuranosidase from Cellulomonas fimi ATCC 484 and its substrate-specificity analysis with the aid of computer (2015), J. Agric. Food Chem., 63, 3725-3733.
[Zhou 2015a] Zhou, Y.; Zhang, W.; Liu, Z.; Wang, J.; Yuan, S. Purification, characterization and synergism in autolysis of a group of 1,3-beta-glucan hydrolases from the pilei of Coprinopsis cinerea fruiting bodies (2015), Microbiology, 161, 1978-1989.
[Schwentke 2014] Schwentke, J.; Sabel, A.; Petri, A.; Koenig, H.; Claus, H. The yeast Wickerhamomyces anomalus AS1 secretes a multifunctional exo-beta-1,3-glucanase with implications for winemaking (2014), Yeast, 31, 349-359.
[Jiang 2017b] Jiang, C.; Song, J.; Cong, H.; Zhang, J.; Yang, Q. Expression and characterization of a novel antifungal Exo-beta-1,3-glucanase from Chaetomium cupreum (2017), Appl. Biochem. Biotechnol., 182, 261-275 .
[Galeana-Sanchez 2017] Galeana-Sanchez, E.; Sanchez-Rangel, D.; de la Torre-Hernandez, M.; Najera-Martinez, M.; Ramos-Villegas, P.; Plasencia, J. Fumonisin B1 produced in planta by Fusarium verticillioides is associated with inhibition of maize beta-1,3-glucanase activity and increased aggressiveness (2017), Physiol. Mol. Plant Pathol., 100, 75-83 .
[Zhou 2015b] Zhou, Y.; Zhang, W.; Liu, Z.; Wang, J.; Yuan, S. Purification, characterization and synergism in autolysis of a group of 1,3-beta-glucan hydrolases from the pilei of Coprinopsis cinerea fruiting bodies (2015), Microbiology, 161, 1978-1989 .
[Dubrovskaya 2018] Dubrovskaya, Y.; Shubina, L.; Makarieva, T.; Bakunina, I. The effect of pentacyclic guanidine alkaloids from the marine sponge Monanchora pulchra Lambe, 1894 on the activity of natural beta-1,3-D-glucanase from the marine fungus Chaetomium indicum Corda, 1840 and the marine bivalve mollusk Spisula sachalinensis, S (2018), Russ. J. Mar. Biol., 44, 127-134 .